# Isophosphoramide mustard analog
KEGG drug group DG01720

[Class]
Antineoplastic
DG01677  Alkylating agent
DG01678  Nitrogen mustard analog

[Members]
Cyclophosphamide
D07760  Cyclophosphamide (INN)
D00287  Cyclophosphamide (USP); Cyclophosphamide hydrate (JP19)  <JP/US>
D00343  Ifosfamide (JAN/USP/INN)  <JP/US>
D07252  Trofosfamide (INN)
Palifosfamide
D09364  Palifosfamide (USAN/INN)
D10373  Palifosfamide tromethamine (USAN)
D03351  Canfosfamide hydrochloride (USAN)
D05441  Perfosfamide (USAN/INN)
